Receptor tyrosine kinase
Organism: Homo sapiens
Source: SignaLink pathway

Members (379):
- AATK, ABI1, ABL1, ABL2, ACP1, AFDN, AGRN, AKT1, AKT2, AKT3, ALK, ANGPT1, ANGPT2, ANGPT4, ANGPTL1, ANXA5, AREG, ARHGAP32, ARHGEF15, ARRB1, ATF1, ATF2, ATM, AXIN1, AXL, BCR, BDNF, BRAF, BTC, BTRC, CAV1, CAV2, CBL, CBLB, CDC42, CDK5, CDK5R1, CNKSR1, CNKSR2, CREB1, CRK, CRKL, CSK, CYP17A1, DAXX, DDIT3, DDR1, DDR2, DISP2, DLK1
- DOK1, DOK2, DOK4, DOK5, DOK6, DOK7, DUSP1, DUSP10, DUSP16, DUSP19, DUSP2, DUSP22, DUSP3, DUSP4, DUSP5, DUSP6, DUSP8, DUSP9, DVL3, EEF1A1, EFNA1, EFNA2, EFNA3, EFNA4, EFNA5, EFNB1, EFNB2, EFNB3, EGF, EGFR, EIF2AK2, EIF4E, ELK1, ELK3, ELK4, ELP1, EPHA1, EPHA2, EPHA3, EPHA4, EPHA5, EPHA6, EPHA7, EPHA8, EPHB1, EPHB2, EPHB3, EPHB4, ERBB2, ERBB3
- ERBB4, ETS1, FGF1, FGF10, FGF17, FGF18, FGF2, FGF22, FGF3, FGF4, FGF6, FGF7, FGF8, FGF9, FGFR1, FGFR2, FGFR3, FLNA, FLT1, FLT3, FOS, FOXO1, FOXO3, FOXO4, FRS2, FYN, GAB1, GAB2, GAS6, GDNF, GFRA1, GIT1, GLMN, GRAP, GRB10, GRB14, GRB7, GSK3A, GSK3B, HBEGF, HGF, HIF1A, HRAS, IGF1, IGF1R, IGF2, IGF2R, IGFBP1, IL1A, INPP5D
- INPPL1, INS, INSR, IRAK1, IRS1, IRS2, IRS4, ITK, ITSN1, JAK1, JUN, KDR, KHDRBS1, KIT, KRAS, KSR1, KSR2, LAMTOR3, LCK, LCP2, LMTK2, LRIG1, LTK, MAGED1, MAP2K1, MAP2K2, MAP2K3, MAP2K4, MAP2K5, MAP2K6, MAP2K7, MAP3K1, MAP3K10, MAP3K11, MAP3K12, MAP3K13, MAP3K2, MAP3K20, MAP3K3, MAP3K4, MAP3K5, MAP3K6, MAP3K7, MAP3K8, MAP3K9, MAP4K1, MAP4K2, MAP4K3, MAP4K4, MAP4K5
- MAPK1, MAPK10, MAPK11, MAPK12, MAPK13, MAPK14, MAPK3, MAPK7, MAPK8, MAPK8IP1, MAPK8IP2, MAPK8IP3, MAPK9, MAPKAPK2, MAPKAPK3, MAPKAPK5, MARK2, MATK, MAX, MBIP, MDM2, MEF2A, MEF2C, MEF2D, MERTK, MET, MINK1, MST1, MST1R, MTOR, MTSS1, MUC1, MUSK, MYC, NCK1, NCK2, NCOA2, NCSTN, NEDD4, NEDD9, NGEF, NGF, NRAS, NRG1, NRG2, NRG3, NRG4, NTF3, NTRK1, NTRK2
- NTRK3, PAG1, PAK1, PAK1IP1, PAK2, PBK, PDGFA, PDGFB, PDGFC, PDGFD, PDGFRA, PDGFRB, PDPK1, PEA15, PEBP1, PI4K2B, PIK3CG, PIK3R1, PLCG1, PPARG, PPM1A, PPP2R2A, PPP4C, PPP4R3A, PRDX1, PRKACA, PRKCA, PRKCQ, PRKCZ, PRKD1, PRKX, PSTPIP1, PTEN, PTK2, PTK2B, PTK6, PTN, PTPN1, PTPN11, PTPN2, PTPRB, PTPRF, PTPRZ1, RAC1, RAC2, RACK1, RAD51, RAD9A, RAF1, RANBP9
- RAP1B, RAP1GAP, RASA1, RB1, RET, RFX1, RHEB, RND1, ROR1, ROR2, ROS1, RPS6KA1, RPS6KA4, RPS6KA5, RPS6KB1, RRAS, RYBP, RYK, SCO2, SGK1, SH2B2, SH3RF1, SHB, SHC1, SHC2, SHC3, SHOC2, SIRPA, SIRT1, SMAD2, SMAD3, SMAD4, SMAD6, SMAD7, SNW1, SNX9, SOCS2, SORBS2, SOS1, SPAG9, SQSTM1, SRC, STAP2, STAT1, STK11, STK39, STK4, SYNJ1, TAB1, TAB2
- TAL1, TAOK1, TAOK2, TAOK3, TEK, TGFA, TGFB1, TGFB2, TGFB3, TGFBR1, TGFBR2, TIE1, TNIP2, TNS2, TP53, TP73, TPBG, TRAF2, TRAF6, TYRO3, UBR5, VAV1, VEGFB, WASL, WDR83, YTHDC1, YWHAQ, ZAP70, ZFP36